Pathway figure: Graft-versus-Host Disease
Paper: Graft-versus-Host Disease. James L.M. Ferrara, et al. Lancet. ;373(9674):1550-1561. PMC2735047, F3
Possible Homo sapiens genes, matched automatically to the figure's text: APC, TH, CD4
Possible Mus musculus genes, matched automatically to the figure's text: Apc, Th, Cd4

Caption: In Phase I, the recipient conditioning regimen damages host tissues and causes release of inflammatory cytokines such as TNFα, IL-1 and IL-6. Increased levels of these cytokines leads to activation of host antigen presenting cells (APCs). In Phase II, host APCs activate mature donor cells. The subsequent proliferation and differentiation of these activated T cells produces additional effectors that mediate the tissue damage, including Cytotoxic T Lymphocytes, Natural Killer (NK) cells, TNFα and IL-1. Lipopolysaccharide (LPS) that has leaked through the damaged intestinal mucosa triggers additional TNFα production. TNFα can damage tissue directly by inducing necrosis and apoptosis in the skin and GI tract through either TNF receptors or the Fas pathway. TNFα plays a direct role in intestinal GVHD damage which further amplifies damage in the skin, liver and lung in a “cytokine storm.”
